Data on one enzyme class from the literature (BRENDA) (part 3 of 19)
Reaction: release of an N-terminal amino acid, Xaa-/-Yaa-, in which Xaa is preferably Leu, but may be other amino acids including Pro although not Arg or Lys, and Yaa may be Pro. Amino acid amides and methyl esters are also readily hydrolysed, but rates on arylamides are exceedingly low

Substrates and products:
- 2-naphthylamine can be detected with Fast Black K reactant and monitored spectrophotometrically at 590 nm; Telchin licus licus [Valencia 2014]
- PepA-induced DNA deformations revealed by DNase I footprinting and AFM imaging of 1:1 stoichiometric PepA-DNA complexes; Escherichia coli [Nguyen Le Minh 2016]
- broad substrate specificity; Sus scrofa [Straeter 2004a]
- esterase activity; Vibrio proteolyticus, Bos taurus [Prescott 1976, Hanson 1976]
- little or no activity against L-Val 7-amido-4-methylcoumarin and L-Pro 7-amido-4-methylcoumarin is detected; Leishmania major, Trypanosoma brucei brucei, Trypanosoma cruzi marinkellei [Timm 2017]
- molecular modelling of enzyme-substrate conformation, no activity with Asp-Gly; Bos taurus [Cappiello 2004]
- no activity is determined by using His-4-nitroanilide, Ile-4-nitroanilide, Ala-4-nitroanilide, Phe-4-nitroanilide, and Val-4-nitroanilide as substrates; Bacillus subtilis [Xi 2015]
- no activity towards L-prolyl-7-amido-4-methylcoumarin, L-valyl-7-amido-4-methylcoumarin, L-glycyl-7-amido-4-methylcoumarin, tert-butyloxycarbonyl-Phe-Ser-Arg-7-amido-4-methylcoumarin, tert-butyloxycarbonyl-Leu-Arg-Arg-7-amido-4-methylcoumarin, and tert-butyloxycarbonyl-Leu-Lys-Arg-7-amido-4-methylcoumarin; Pagrus major [Wu 2008]
- no activity towards substrates with Asp or Glu at position P1, Arg431 and Lys354 of LAP-A1 are involved in catalysis; Solanum lycopersicum [Walling 2004]
- no activity with Ser-Gly and Asp-Gly; Bos taurus [Cappiello 2004]
- no activity with any other L-amino acid amide, N-carboxybenzyloxy-L-Leu-beta-naphthylamide, and N-carboxybenzyloxy-Gly-Gly-Leu-4-nitroanilide; Leishmania donovani, Leishmania major, Leishmania amazonensis [Morty 2002]
- no hydrolysis of Xaa-Pro bond; Sus scrofa, Bos taurus [Delange 1971]
- not active on Ala-para-nitranilide; Pseudomonas aeruginosa, Acinetobacter calcoaceticus, Acinetobacter calcoaceticus 69-V [Fricke 1993]
- rLap1 shows the highest activity against Arg-pNA, followed by Leu-, Lys-, Met-, and Phe-4-nitroanilide in descending order; Aspergillus sojae, Aspergillus sojae GIM3.30 [Huang 2015]
- substrate specificity of SmLAP2, fluorogenic substrate assay, overview. No or poor activity with L-Pro 7-amido-4-methylcoumarin, L-Gly 7-amido-4-methylcoumarin, and L-Ser 7-amido-4-methylcoumarin; Schistosoma mansoni [Maggioli 2018]
- substrate specificity study, Asp-Leu, Pro-Gly, Gly-Gly, Cys-Gly, Ser-Gly, Gly-Trp, Gly-Pro, Gly-His, Gly-Lys and Lys-Gly are poor substrates, Asp-Gly, Leu-Asp, Arg-Lys, Arg-Asp, Gly-Asn, Gly-Gln, and Leu-Pro are no substrates; Solanum lycopersicum [Gu 2000]
- substrate specificity study, Asp-Leu, Pro-Gly, Gly-Gly, Ser-Gly, Arg-Lys, Gly-Ala, Gly-Gln, Gly-His, Gly-Val and Lys-Gly are poor substrates, Asp-Gly, Arg-Asp, Gly-Arg, Gly-Asn, Gly-Lys, and Leu-Pro are no substrates; Sus scrofa [Gu 2000]
- substrate specificity study, Asp-Leu, Pro-Gly, Lys-Gly, Ser-Gly, Arg-Lys, Arg-Asp, Gly-Ala, Gly-Val, Gly-Trp, Gly-Gln, Gly-Gly, Gly-Lys, Gly-His, and Leu-Pro are poor substrates, Gly-Asn, Asp-Gly, Gly-Arg, and Gly-Asn are no substrates; Escherichia coli [Gu 2000]
- substrate specificity study, overview, Lys-Leu, Gly-Leu, Arg-Leu, and Pro-Leu are poor or no substrates; Salmonella enterica [Mathew 2000]
- substrate specificity, overview; Babesia gibsoni [Jia 2009]
- substrate specificity, overview, active site structure; Sus scrofa [Straeter 2004b]
- substrate specificty of wild-type and mutant enzymes, overview; Solanum lycopersicum [Gu 2002]
- substrate synthesis and application to rats, overview. LC-MS analysis of reaction products after reaction of His-Phe-Arg-Trp-Pro-Gly-Pro with leucine aminopeptidase, carboxypeptidase Y, and rat nasal mucus, blood, and plasma; Rattus norvegicus, Rattus norvegicus Wistar [Shevchenko 2016]
- substrate synthesis and assay method optimization, overview; Sus scrofa [Huang 2009]
- the enzyme acts as aminopeptidase and endopeptidase and might be a cysteine type peptidase, no activity with N-blocked substrate, Gly-4-nitroanilide, Arg-4-nitroanilide, and Lys-4-nitroanilide are poor substrates, Glu-4-nitroanilide is no substrate; Cannabis sativa [Arima 2000]
- the enzyme hydrolyses with Leu or Met in the P1 position; Hordeum vulgare [Walling 2004]
- the enzyme hydrolyses with Leu or Met in the P1 position, the residues at P1', P2'a nd P3' positions influence the activity; Phaseolus vulgaris [Walling 2004]
- the enzyme is digestive alkaline protease; Siganus fuscescens [Shibata 2005]
- the enzyme is equally active with the synthetic substrates; Solanum tuberosum [Vujcic 2010]
- the enzyme prefers peptide substrates with bulky and hydrophobic N-terminal amino acid residues; Bos taurus [Cappiello 2006]
- the substrate range of LAP is quite complex. L-Leu is not the preferred substrate of the enzyme; Staphylococcus aureus [Carroll 2013]
- the type of metal ion present at site 1 influences the catalytic efficiency of the enzyme for peptide substrates; Plasmodium falciparum [Maric 2009]
- transferase activity; Bos taurus [Hanson 1976]
- use in sequence determination; Sus scrofa, Bos taurus [Delange 1971, Light 1972]
- when assayed with short chromogenic peptides, PhTET2 is an aminopeptidase, with a clear preference for leucine as the N-terminal amino acid. The enzyme can cleave moderately long polypeptide substrates of various compositions in a fairly unspecific manner. The hydrolytic mechanism is nonprocessive. The enzyme has neither carboxypeptidase nor endoproteolytic activities, and it is devoid of N-terminal deblocking activity; Pyrococcus horikoshii, Pyrococcus horikoshii OT-3 [Dura 2005]
- (S)-2-amino-N-(6-(dimethylamino)pyridin-3-yl)-4-methylpentanamide + H2O -> ?; Sus scrofa [Huang 2009]
- 4-[(E)-2-[4-cyano-5-(dicyanomethylidene)-2,2-dimethyl-2,5-dihydrofuran-3-yl]ethenyl]phenyl L-leucinate + H2O -> L-leucine + 4-[(E)-2-(4-aminophenyl)ethenyl-3-cyano-5,5-dimethylfuran-2(5H)-ylidene]propanedinitrile; Sus scrofa [Yoon 2011]
- Ala-4-methylcoumaryl-7-amide + H2O -> Ala + 7-amino-4-methylcoumarin; Plasmodium falciparum, Plasmodium falciparum M17 [Stack 2007]
- Ala-4-nitroanilide + H2O -> Ala + 4-nitroaniline; Morimus funereus, Schizosaccharomyces pombe [Bozic 2008, Herrera-Camacho 2007]
- Ala-4-nitroanilide + H2O -> Ala + 4-nitroaniline (42% of the activity with Leu-4-nitroanilide); Cannabis sativa [Arima 2000]
- Ala-4-nitroanilide + H2O -> L-alanine + 4-nitroaniline (18.7% of activity towards Leu-4-nitroanilide); Lactococcus lactis subsp. lactis [Ye 2011]
- Ala-Ala-Ala-Ala -> ?; Phaseolus vulgaris [Mikkonen 1992]
- Ala-Gly + H2O -> Ala + Gly; Solanum lycopersicum [Gu 2000]
- Ala-Gly + H2O -> Ala + Gly (low activity); Escherichia coli, Sus scrofa [Gu 2000]
- Ala-Leu + H2O -> Ala + Leu (high activity); Escherichia coli, Sus scrofa, Solanum lycopersicum [Gu 2000]
- alaninehydrazine -> ?; Acinetobacter calcoaceticus [Ludewig 1987]
- alanyl-7-amido-4-methylcoumarin + H2O -> alanine + 7-amino-4-methylcoumarin; Plasmodium falciparum [Gardiner 2006]
- amino acid amides + H2O -> amino acid + NH3; Homo sapiens, Bacillus sp. (in: Bacteria), Bacillus sp. (in: Bacteria) N2 [Kohno 1986, Lee 1998]
- amino acid amides + H2O -> amino acid + NH3 (D,L-norleucine); Sus scrofa [Light 1972]
- amino acid amides + H2O -> amino acid + NH3 (fast hydrolysis: L-Leu); Homo sapiens, Rattus norvegicus, Sus scrofa, Bos taurus, Oryctolagus cuniculus, Proteus vulgaris, Brassica sp., trout, Acinetobacter calcoaceticus, Vibrio sp., Vibrio sp. SA1 [Appel 1974, Ludewig 1987, Kohno 1985, Ledeme 1981, Wiersma 1978, Hanson 1976, Light 1972, Hanson 1967]
- amino acid amides + H2O -> amino acid + NH3 (slow hydrolysis: Tyr, Phe); Sus scrofa [Ledeme 1981]
- Arg 4-nitroanilide + H2O -> Arg + 4-nitroaniline; Aspergillus sojae, Aspergillus sojae GIM3.30 [Huang 2015]
- Arg-4-nitroanilide + H2O -> Arg + 4-nitroaniline; Schizosaccharomyces pombe [Herrera-Camacho 2007]
- Arg-4-nitroanilide + H2O -> Arg + 4-nitroaniline (74.5% activity compared to Leu-4-nitroanilide); Bacillus subtilis [Xi 2015]
- Arg-4-nitroanilide + H2O -> L-arginine + 4-nitroaniline (52.5% of activity towards Leu-4-nitroanilide); Lactococcus lactis subsp. lactis [Ye 2011]
- Arg-Ala + H2O -> Arg + Ala; Escherichia coli, Sus scrofa, Solanum lycopersicum [Gu 2000]
- Arg-Ala-Arg + H2O -> Arg + Ala-Arg (Ala-p-nitroanilide is used as substrate with very low turnover rate; product: in the assay hydrolysis of Ala-p-nitroanilide is monitored); Homo sapiens [Tholander 2007]
- Arg-Glu + H2O -> Arg + Glu (low activity); Escherichia coli, Sus scrofa, Solanum lycopersicum [Gu 2000]
- Arg-Gly + H2O -> Arg + Gly; Escherichia coli, Sus scrofa, Solanum lycopersicum [Gu 2000]
- Arg-Gly + H2O -> Arg + Gly (low activity); Escherichia coli, Sus scrofa, Solanum lycopersicum [Gu 2000]
- Arg-Gly-Arg + H2O -> Arg + Gly-Arg (low activity); Escherichia coli, Sus scrofa, Solanum lycopersicum [Gu 2000]
- Arg-Gly-Asp + H2O -> Arg + Gly-Asp; Escherichia coli, Sus scrofa, Solanum lycopersicum [Gu 2000]
- Arg-Gly-Gly + H2O -> Arg + Gly-Gly; Escherichia coli, Sus scrofa, Solanum lycopersicum [Gu 2000]
- Arg-Gly-Leu + H2O -> Arg + Gly-Leu; Escherichia coli, Sus scrofa, Solanum lycopersicum [Gu 2000]
- Arg-Gly-Phe + H2O -> Arg + Gly-Phe; Escherichia coli, Sus scrofa, Solanum lycopersicum [Gu 2000]
- Arg-Gly-Ser + H2O -> Arg + Gly-Ser; Escherichia coli, Sus scrofa, Solanum lycopersicum [Gu 2000]
- Arg-Ile + H2O -> Arg + Ile; Escherichia coli, Sus scrofa, Solanum lycopersicum [Gu 2000]
- Arg-Leu + H2O -> Arg + Leu (high activity); Escherichia coli, Sus scrofa, Solanum lycopersicum [Gu 2000]
- Arg-Phe + H2O -> Arg + Phe; Escherichia coli, Sus scrofa, Solanum lycopersicum [Gu 2000]
- Arg-Ser-Arg + H2O -> Arg + Ser-Arg (Ala-p-nitroanilide is used as substrate with very low turnover rate; product: in the assay hydrolysis of Ala-p-nitroanilide is monitored); Homo sapiens [Tholander 2007]
- Arg-Val + H2O -> Arg + Val; Escherichia coli, Sus scrofa, Solanum lycopersicum [Gu 2000]
- Asp-Gln + H2O -> Asp + Gln; Salmonella enterica [Mathew 2000]
- Asp-His + H2O -> Asp + His; Salmonella enterica [Mathew 2000]
- Asp-Ile-Gly-Gly + H2O -> Asp + Ile-Gly-Gly; Salmonella enterica [Mathew 2000]
- Asp-Leu-Gly + H2O -> Asp + Leu-Gly; Salmonella enterica [Mathew 2000]
- Asp-Leu-Lys + H2O -> Asp + Leu-Lys; Salmonella enterica [Mathew 2000]
- Asp-Phe + H2O -> Asp + Phe; Salmonella enterica [Mathew 2000]
- Asp-Tyr + H2O -> Asp + Tyr; Salmonella enterica [Mathew 2000]
- benzyl-L-cysteinamide + H2O -> ?; Sus scrofa, Bos taurus [Hanson 1967]
- bimane-S-cysteinylglycine + H2O -> ?; Rattus norvegicus [Jösch 2003]
- Cys-Gly + H2O -> Cys + Gly; Bos taurus [Cappiello 2004]
- Cys-Gly + H2O -> Cys + Gly (low activity); Escherichia coli, Sus scrofa [Gu 2000]
- Cys-Gly + H2O -> Cys + Gly (only hydrolyzed by the Mn2+-Zn2+-enzyme, not by the Zn2+-Zn2+-enzyme); Bos taurus [Cappiello 2006]
- cysteinyl-bis-glycine + H2O -> cysteine + glycine; Rattus norvegicus [Jösch 2003]
- cysteinylglycine + H2O -> cysteine + glycine; Rattus norvegicus [Jösch 2003]
- DL-alpha-amino-acid amide + H2O -> D-alpha-amino acid amide + L-alpha-amino acid; Pseudomonas putida [Van den Tweel 1993]
- dynorphin A + H2O -> ?; Homo sapiens [Hattori 2000]
- Gln-Leu + H2O -> Gln + Leu; Salmonella enterica [Mathew 2000]
- Gly-7-amido-4-methylcoumarin + H2O -> glycine + 7-amino-4-methylcoumarin (enzyme shows only weak activity with this substrate); Mycoplasma hyopneumoniae [Jarocki 2015]
- Gly-Leu + H2O -> Gly + Leu (low activity); Escherichia coli, Sus scrofa, Solanum lycopersicum [Gu 2000]
- Gly-Phe + H2O -> Gly + Phe; Sus scrofa, Solanum lycopersicum [Gu 2000, Straeter 2004a]
- Gly-Phe + H2O -> Gly + Phe (low activity); Escherichia coli [Gu 2000]
- Gly-Trp + H2O -> Gly + Trp (low activity); Escherichia coli, Sus scrofa [Gu 2000]
- Gly-Tyr + H2O -> Gly + Tyr (low activity); Escherichia coli, Sus scrofa, Solanum lycopersicum [Gu 2000]
- Gly-Val + H2O -> Gly + Val (low activity); Solanum lycopersicum [Gu 2000]
- glycine-4-methylcoumaryl-7-amide + H2O -> glycine + 7-amino-4-methylcoumarin (3.9% activity in comparison to L-leucine-4-methyl-coumaryl-7-amide); Eisenia fetida [Chen 2011]
- hArg-7-amido-4-methylcoumarin + H2O -> hArg + 7-amino-4-methylcoumarin; Staphylococcus aureus [Carroll 2013]
- His-Gly + H2O -> His + Gly; Escherichia coli, Sus scrofa, Solanum lycopersicum [Gu 2000]
- His-Leu + H2O -> His + Leu; Sus scrofa, Solanum lycopersicum [Gu 2000]
- His-Leu + H2O -> His + Leu (low activity); Escherichia coli [Gu 2000]
- His-Phe-Arg-Trp-Pro-Gly-Pro + H2O -> Trp-Pro-Gly-Pro + Arg-Trp-Pro-Gly-Pro (ACTH-(6-9)-PGP peptide, proteolysis of the ACTH-(6-9)-PGP is mainly defined by aminopeptidases, the basic metabolite is Trp-Pro-Gly-Pro. After 180 min, Arg-Trp-Pro-Gly-Pro and Trp-Pro-Gly-Pro are generated from Phe-Arg-Trp-Pro-Gly-Pro, and phenylalalnine cleavage proceeds much less efficiently than further cleavage of arginine); Rattus norvegicus, Rattus norvegicus Wistar [Shevchenko 2016]
- Ile-Leu + H2O -> Ile + Leu; Salmonella enterica [Mathew 2000]
- kallidin + H2O -> ?; Homo sapiens [Mitsui 2004]
- L-Ala-4-nitroanilide + H2O -> L-Ala + 4-nitroaniline; Solanum lycopersicum, Clonorchis sinensis [Walling 2004, Kang 2012]
- L-Ala-4-nitroanilide + H2O -> L-alanine + 4-nitroaniline; Thermotoga maritima, Thermotoga maritima DSM 3109 [Ratnayake 2003]
- L-Ala-7-amido-4-methylcoumarin + H2O -> L-Ala + 7-amino-4-methylcoumarin; Encephalitozoon cuniculi, Encephalitozoon hellem, Staphylococcus aureus, Mycoplasma hyopneumoniae [Millership 2002, Carroll 2013, Jarocki 2015]
- L-Ala-7-amido-4-methylcoumarin + H2O -> L-Ala + 7-amino-4-methylcoumarin (low activity); Leishmania donovani, Leishmania major, Leishmania amazonensis [Morty 2002]
- L-Ala-7-amido-4-trifluoro-methylcoumarin + H2O -> L-Ala + 7-amino-4-trifluoromethylcoumarin; Schistosoma mansoni [Abouel-Nour 2005]
- L-Ala-L-Leu + H2O -> L-Ala + L-Leu; Solanum lycopersicum [Gu 2002]
- L-alanine 4-nitroanilide + H2O -> L-alanine + 4-nitroaniline (10.8% of the activity compared to Leu-4-nitroanilide); Pyrococcus horikoshii, Pyrococcus horikoshii OT-3 [Dura 2005]
- L-alanine 4-nitroanilide + H2O -> L-alanine + 4-nitroaniline (about 20% of the activity compared to Leu-4-nitroanilide); Pyrococcus horikoshii, Pyrococcus horikoshii OT-3 [Russo 2004]
- L-alanine-4-methylcoumarin-7-amide + H2O -> L-alanine + 7-amino-4-methylcoumarin; Toxoplasma gondii, Toxoplasma gondii RH [Jia 2010]
- L-alanine-4-methylcoumaryl-7-amide + H2O -> L-alanine + 7-amino-4-methylcoumarin; Haemaphysalis longicornis, Cryptosporidium parvum, Cryptosporidium parvum Iowa II [Hatta 2006, Kang 2011]
- L-alanine-4-methylcoumaryl-7-amide + H2O -> L-alanine + 7-amino-4-methylcoumarin (32.5% activity in comparison to L-leucine-4-methyl-coumaryl-7-amide); Eisenia fetida [Chen 2011]
- L-alanine-4-methylcoumaryl-7-amide + H2O -> L-alanine + 7-amino-4-methylcoumarine; Babesia gibsoni [Jia 2009]
- L-alanyl-4-nitroanilide + H2O -> L-alanine + 4-nitroaniline; Solanum tuberosum [Vujcic 2010]
- L-alanyl-7-amido-4-methylcoumarin + H2O -> L-alanine + 7-amino-4-methylcoumarin; Schistosoma mansoni, Schistosoma japonicum [McCarthy 2004]
- L-alanyl-7-amido-4-methylcoumarin + H2O -> L-alanine + 7-amino-4-methylcoumarin (20.5% activity compared to L-leucyl-7-amido-4-methylcoumarin); Pagrus major [Wu 2008]
- L-amino acid-peptide + H2O -> amino acid + peptide (Ala-Ala-Ala-Ala); Phaseolus vulgaris [Mikkonen 1992]
- L-amino acid-peptide + H2O -> amino acid + peptide (His-Lys); Brevibacterium linens [Foissy 1978]
- L-amino acid-peptide + H2O -> amino acid + peptide (Leu-Arg); Homo sapiens [Kumagai 1991]
- L-amino acid-peptide + H2O -> amino acid + peptide (Leu-Gly); Rattus norvegicus, Sus scrofa, Bos taurus, Oryctolagus cuniculus, Proteus vulgaris, Brassica sp., trout, Phaseolus vulgaris [Appel 1974, Mikkonen 1992]
- L-amino acid-peptide + H2O -> amino acid + peptide (Leu-Gly-Gly); Sus scrofa, Aspergillus oryzae, Phaseolus vulgaris [Ledeme 1981, Nakadai 1973c, Mikkonen 1992]
- L-amino acid-peptide + H2O -> amino acid + peptide (Leu-Met); Vibrio proteolyticus, Homo sapiens [Prescott 1976, Kumagai 1991]
- L-amino acid-peptide + H2O -> amino acid + peptide (Phe-Leu); Brevibacterium linens [Foissy 1978]
- L-amino acid-peptide + H2O -> amino acid + peptide (Pro-Phe-Lys); Vibrio proteolyticus [Prescott 1976]
- L-amino acid-peptide + H2O -> amino acid + peptide (Ser-Leu); Brevibacterium linens [Foissy 1978]
- L-amino acid-peptide + H2O -> amino acid + peptide (best substrate with L-Leu at N-terminal end); Streptomyces rimosus, Aspergillus oryzae [Vitale 1986, Nakadai 1973c, Nakadai 1977]
- L-amino acid-peptide + H2O -> amino acid + peptide (e.g. Leu-Leu); Brevibacterium linens, Homo sapiens [Foissy 1978, Kumagai 1991]
- L-amino acid-peptide + H2O -> amino acid + peptide (fast hydrolysis of hydrophobic amino acids in N-terminal position); Lactobacillus acidophilus, Vibrio sp., Vibrio sp. SA1, Aspergillus oryzae [Machuga 1984, Wiersma 1978, Nakadai 1973c]
- L-amino acid-peptide + H2O -> amino acid + peptide (free N-terminal alpha-amino group required); Vibrio sp., Vibrio sp. SA1, Brevibacterium linens, Bos taurus [Wiersma 1978, Foissy 1978, Hanson 1976]
- L-amino acid-peptide + H2O -> amino acid + peptide (influence of amino acid in penultimate position); Streptomyces rimosus [Vitale 1986]
- L-amino acid-peptide + H2O -> amino acid + peptide (leucyl-dipeptides); Vibrio proteolyticus [Prescott 1976]
- L-amino acid-peptide + H2O -> amino acid + peptide (no hydrolysis of D-Leu); Brevibacterium linens [Foissy 1978]
- L-Arg 7-amido-4-methylcoumarin + H2O -> L-Arg + 7-amino-4-methylcoumarin (moderate activity); Schistosoma mansoni [Maggioli 2018]
- L-Arg-4-nitroanilide + H2O -> L-Arg + 4-nitroaniline; Solanum lycopersicum [Walling 2004]
- L-Arg-4-nitroanilide + H2O -> L-Arg + 4-nitroaniline (pre-LAP); Solanum tuberosum [Walling 2004]
- L-Arg-7-amido-4-methylcoumarin + H2O -> L-Arg + 7-amino-4-methylcoumarin; Encephalitozoon cuniculi, Encephalitozoon hellem, Staphylococcus aureus, Homo sapiens, Mycoplasma hyopneumoniae [Millership 2002, Carroll 2013, Papakyriakou 2015, Jarocki 2015]
- L-Arg-7-amido-4-methylcoumarin + H2O -> L-Arg + 7-amino-4-methylcoumarin (34.7% activity compared to L-Leu-7-amido-4-methylcoumarin); Paragonimus westermani [Song 2008]
- L-Arg-7-amido-4-trifluoro-methylcoumarin + H2O -> L-Arg + 7-amino-4-trifluoromethylcoumarin; Schistosoma mansoni [Abouel-Nour 2005]
- L-arginine-4-methylcoumarin-7-amide + H2O -> L-arginine + 7-amino-4-methylcoumarin; Toxoplasma gondii, Toxoplasma gondii RH [Jia 2010]
- L-arginine-4-methylcoumaryl-7-amide + H2O -> L-arginine + 7-amino-4-methylcoumarin; Haemaphysalis longicornis [Hatta 2006]
- L-arginine-4-methylcoumaryl-7-amide + H2O -> L-arginine + 7-amino-4-methylcoumarin (62.3% activity in comparison to L-leucine-4-methyl-coumaryl-7-amide); Eisenia fetida [Chen 2011]
- L-arginine-4-methylcoumaryl-7-amide + H2O -> L-arginine + 7-amino-4-methylcoumarine; Babesia gibsoni [Jia 2009]
- L-arginine-4-methylcoumaryl-7-amide + H2O -> L-arginine + 7-amino-4-methylcoumarine (about 2% activity compared to L-leucyl-4-methylcoumaryl-7-amide); Plasmodium vivax [Lee 2010]
- L-arginine-4-nitroanilide + H2O -> L-arginine + 4-nitroaniline (16.5% activity in comparison to L-leucine-4-nitroanilide); Aspergillus oryzae [Matsushita-Morita 2011]
- L-arginyl-7-amido-4-methylcoumarin + H2O -> L-arginine + 7-amino-4-methylcoumarin (70% activity compared to L-leucyl-7-amido-4-methylcoumarin); Pagrus major [Wu 2008]
- L-arginyl-7-amido-4-methylcoumarin + H2O -> L-arginine + 7-amino-4-methylcoumarin (ERAP2 preferentially hydrolyzes Arg-aminomethylcoumarin and Lys-aminomethylcoumarin); Homo sapiens [Fruci 2006]
- L-arginyl-7-amido-4-methylcoumarin + H2O -> L-arginine + 7-amino-4-methylcoumarin (low activity); Acanthamoeba castellanii [Lee 2015]
- L-Cys-7-amido-4-methylcoumarin + H2O -> L-Cys + 7-amino-4-methylcoumarin; Leishmania donovani, Leishmania major, Leishmania amazonensis [Morty 2002]
- L-glutamate 4-nitroanilide + H2O -> L-glutamate + 4-nitroaniline (about 20% of the activity compared to Leu-4-nitroanilide); Pyrococcus horikoshii, Pyrococcus horikoshii OT-3 [Russo 2004]
- L-His-L-Leu + H2O -> L-His + L-Leu; Solanum lycopersicum [Gu 2002]
- L-Ile-4-nitroanilide + H2O -> L-Ile + 4-nitroaniline; Solanum lycopersicum, Clonorchis sinensis [Walling 2004, Kang 2012]
- L-Ile-7-amido-4-methylcoumarin + H2O -> L-Ile + 7-amino-4-methylcoumarin (low activity); Leishmania donovani, Leishmania major, Leishmania amazonensis [Morty 2002]
- L-Ile-7-amido-4-methylcoumarin + H2O -> L-isoleucine + 7-amino-4-methylcoumarin (enzyme shows only weak activity with this substrate); Mycoplasma hyopneumoniae [Jarocki 2015]
- L-isoleucine 4-nitroanilide + H2O -> L-isoleucine + 4-nitroaniline (14.3% of the activity compared to Leu-4-nitroanilide); Pyrococcus horikoshii, Pyrococcus horikoshii OT-3 [Dura 2005]

Enzyme: EC 3.4.11.1: leucyl aminopeptidase.

References:
[Delange 1971] Delange, R.J.; Smith, E.L. Leucine aminopeptidase and other N-terminal exopeptidases (1971), The Enzymes, 2nd Ed. (Boyer, P. D. , Lardy, H. , Myrbäck, K. , eds. ), 3, 81-118.
[Appel 1974] Appel, W. Aminopeptidasen und Aminosaeurearylamidasen (1974), Methods Enzym. Anal. , 3rd Ed. (Bergmeyer, H. U. , ed. ), 1, 987-1015.
[Prescott 1976] Prescott, J.M.; Wilkes, S.H. Aeromonas aminopeptidase (1976), Methods Enzymol., 45, 530-543.
[Ludewig 1987] Ludewig, M.; Fricke, B.; Aurich, H. Leucine aminopeptidase in intracytoplasmic membranes of Acinetobacter calcoaceticus (1987), J. Basic Microbiol., 27, 557-563.
[Kohno 1986] Kohno, H.; Kanda, S.; Kanno, T. Immunoaffininty purification and characterization of leucine aminopeptidase from human liver (1986), J. Biol. Chem., 61, 10744-10748.
[Vitale 1986] Vitale, L.; Renko, M.; Lenarcic, B.; Turk, V.; Pokorny, M. Streptomyces rimosus extracellular proteases (1986), Appl. Microbiol. Biotechnol., 23, 449-455.
[Kohno 1985] Kohno, H.; Kanno, T. Properties and activities of aminopeptidases in normal and mitogen-stimulated human lymphocytes (1985), Biochem. J., 226, 59-65.
[Machuga 1984] Machuga, E.J.; Ives, D.H. Isolation and characterization of an aminopeptidase from Lactobacillus acidophilus (1984), Biochim. Biophys. Acta, 789, 26-36.
[Ledeme 1981] Ledeme, N.; Hennon, G.; Vincent-Fiquet, O.; Plaquet, R. Purification and enzymatic properties of an L-leucine aminopeptidase from swine liver (1981), Biochim. Biophys. Acta, 660, 262-270.
[Wiersma 1978] Wiersma, M.; Versteegh, G.; Assink, H.A.; Welling, G.W.; Harder, W. Purification and some properties of two extracellular proteolytic enzymes produced by Vibrio SA1 (1978), Antonie van Leeuwenhoek, 44, 157-169.
[Foissy 1978] Foissy, H. Some properties of aminopeptidase from Brevibacterium linens (1978), FEMS Microbiol. Lett., 3, 207-210.
[Nakadai 1973c] Nakadai, T.; Nasuno, S.; Iguchi, N. Purification and properties of aminopeptidase III from Aspergillus oryzae (1973), Agric. Biol. Chem., 37, 775-782.
[Nakadai 1977] Nakadai, S.; Nasuno, S. Purification and properties of leucine aminopeptidase IV from Aspergillus oryzae (1977), Agric. Biol. Chem., 41, 1657-1666.
[Hanson 1976] Hanson, H.; Frohne, M. Crystalline leucine aminopeptidase from lens (1976), Methods Enzymol., 45, 504-521.
[Mikkonen 1992] Mikkonen, A. Purification and characterization of leucine aminopeptidase from kidney bean cotyledons (1992), Physiol. Plant., 84, 393-398.
[Light 1972] Light, A. Leucine aminopeptidase in sequence determination of peptides (1972), Methods Enzymol., 25B, 253-262.
[Hanson 1967] Hanson, H.; Glaesser, D.; Ludewig, M.; Mannfeldt, H.G.; John, M.; Nesvadba, H. Struktur- und Wirkungsidentitaet der Leucinaminopeptidase aus Schweinenieren und Rinderaugenlinsen und Vergleich mit der Partikelaminopeptidase aus Schweinenieren (1967), Hoppe-Seyler's Z. Physiol. Chem., 348, 689-704.
[Kumagai 1991] Kumagai, Y.; Watanabe, Y.; Fujimoto, Y. Purification and characterization of leucine-specific aminopeptidase from the soluble fraction of human placenta (1991), Biochem. Med. Metab. Biol., 46, 110-118.
[Lee 1998] Lee, G.D.; Chun, S.S.; Kho, Y.H.; Chun, H.K. Purification and properties of an extracellular leucine aminopeptidase from the Bacillus sp. N2 (1998), J. Appl. Microbiol., 84, 561-566.
[Mathew 2000] Mathew, Z.; Knox, T.M.; Miller, C.G. Salmonella enterica serovar Typhimurium peptidase B is a leucyl aminopeptidase with specificity for acidic amino acids (2000), J. Bacteriol., 182, 3383-3393.
[Cappiello 2004] Cappiello, M.; Lazzarotti, A.; Buono, F.; Scaloni, A.; D'ambrosio, C.; Amodeo, P.; Mendez, B.L.; Pelosi, P.; Del Corso, A.; Mura, U. New role for leucyl aminopeptidase in glutathione turnover (2004), Biochem. J., 378, 35-44.
[Jösch 2003] Jösch, C.; Klotz, L.O.; Sies, H. Identification of cytosolic leucyl aminopeptidase (EC 3.4.11.1) as the major cysteinylglycine-hydrolysing activity in rat liver (2003), Biol. Chem., 384, 213-218.
[Gu 2000] Gu, Y.Q.; Walling, L.L. Specificity of the wound-induced leucine aminopeptidase (LAP-A) of tomato. Activity on dipeptide and tripeptide substrates (2000), Eur. J. Biochem., 267, 1178-1187.
[Gu 2002] Gu, Y.Q.; Walling, L.L. Identification of residues critical for activity of the wound-induced leucine aminopeptidase (LAP-A) of tomato (2002), Eur. J. Biochem., 269, 1630-1640.
[Hattori 2000] Hattori, A.; Kitatani, K.; Matsumoto, H.; Miyazawa, S.; Rogi, T.; Tsuruoka, N.; Mizutani, S.; Natori, Y.; Tsujimoto, M. Characterization of recombinant human adipocyte-derived leucine aminopeptidase expressed in chinese hamster ovary cells (2000), J. Biochem., 128, 755-762.
[Morty 2002] Morty, R.E.; Morehead, J. Cloning and characterization of a leucyl aminopeptidase from three pathogenic Leishmania species (2002), J. Biol. Chem., 29, 26057-26065.
[Van den Tweel 1993] Van den Tweel, W.J.J.; van Dooren, T.J.G.M.; de Jonge, P.H.; Kaptein, B.; Duchateau, A.L.L.; Kamphuis, J. Ochrobacterium anthropi NCIMB 40321: a new biocatalyst with broad-spectrum L-specific amidase activity (1993), Appl. Microbiol. Biotechnol., 39, 296-300.
[Cappiello 2006] Cappiello, M.; Alterio, V.; Amodeo, P.; Del Corso, A.; Scaloni, A.; Pedone, C.; Moschini, R.; De Donatis, G.M.; De Simone, G.; Mura, U. Metal ion substitution in the catalytic site greatly affects the binding of sulfhydryl-containing compounds to leucyl aminopeptidase (2006), Biochemistry, 45, 3226-3234.
[Mitsui 2004] Mitsui, T.; Nomura, S.; Itakura, A.; Mizutani, S. Role of aminopeptidases in the blood pressure regulation (2004), Biol. Pharm. Bull., 27, 768-771.
[Arima 2000] Arima, K.; Uchikoba, T.; Shimada, M.; Yonezawa, H.; Kaneda, M. Purification and some properties of an aminopeptidase from the seeds of Cannabis sativa (2000), Biosci. Biotechnol. Biochem., 64, 1055-1057.
[Straeter 2004a] Straeter, N.; Lipscomb, W.N. Leucine aminopeptidase (2004), Handbook of Metalloproteins (Messerschmidt, A. ; Huber R. Wieghardt, K. ; Poulos, T. , eds. ) Wiley, 3, 199-207.
[Straeter 2004b] Straeter, N.; Lipscomb, W.N. Leucyl aminopeptidase (animal) (2004), Handbook of Proteolytic Enzymes (2nd Edition), 1, 896-901.
[Walling 2004] Walling, L.L. Leucyl aminopeptidase (plant) (2004), Handbook of Proteolytic Enzymes (2nd Edition), 1, 901-905.
[McCarthy 2004] McCarthy, E.; Stack, C.; Donnelly, S.M.; Doyle, S.; Mann, V.H.; Brindley, P.J.; Stewart, M.; Day, T.A.; Maule, A.G.; Dalton, J.P. Leucine aminopeptidase of the human blood flukes, Schistosoma mansoni and Schistosoma japonicum (2004), Int. J. Parasitol., 34, 703-714.
[Shibata 2005] Shibata, T.; Motomura, J.; Yamaguchi, K.; Kiriyama, T.; Fujii, A.; Hama, Y.; Nakamura, T. Distribution of digestive enzymes in the rabbitfish Siganus fuscescens (2005), ITE Lett. Batteries New Technol. Med., 6, 368-371.
[Fricke 1993] Fricke, B.; Aurich, H. Periplasmic aminopeptidases in Acinetobacter calcoaceticus and Pseudomonas aeruginosa (1993), J. Basic Microbiol., 33, 291-299.
[Russo 2004] Russo, S.; Baumann, U. Crystal structure of a dodecameric tetrahedral-shaped aminopeptidase (2004), J. Biol. Chem., 279, 51275-51281.
[Gardiner 2006] Gardiner, D.L.; Trenholme, K.R.; Skinner-Adams, T.S.; Stack, C.M.; Dalton, J.P. Overexpression of leucyl aminopeptidase in Plasmodium falciparum parasites. Target for the antimalarial activity of bestatin (2006), J. Biol. Chem., 281, 1741-1745.
[Abouel-Nour 2005] Abouel-Nour, M.F.; Lotfy, M.; El-Kady, I.; El-Shahat, M.; Doughty, B.L. Localization of leucine aminopeptidase in the Schistosoma mansoni eggs and in liver tissue from infected mice (2005), J. Egypt. Soc. Parasitol., 35, 147-156.
[Fruci 2006] Fruci, D.; Ferracuti, S.; Limongi, M.Z.; Cunsolo, V.; Giorda, E.; Fraioli, R.; Sibilio, L.; Carroll, O.; Hattori, A.; Van Endert, P.M.; Giacomini, P. Expression of endoplasmic reticulum aminopeptidases in EBV-B cell lines from healthy donors and in leukemia/lymphoma, carcinoma, and melanoma cell lines (2006), J. Immunol., 176, 4869-4879.
[Millership 2002] Millership, J.J.; Chappell, C.; Okhuysen, P.C.; Snowden, K.F. Characterization of aminopeptidase activity from three species of microsporidia: Encephalitozoon cuniculi, Encephalitozoon hellem, and Vittaforma corneae (2002), J. Parasitol., 88, 843-848.
[Bozic 2008] Bozic, N.; Ivanovic, J.; Nenadovic, V.; Bergstroem, J.; Larsson, T.; Vujcic, Z. Purification and properties of major midgut leucyl aminopeptidase of Morimus funereus (Coleoptera, Cerambycidae) larvae (2008), Comp. Biochem. Physiol. B, 149, 454-462.
[Herrera-Camacho 2007] Herrera-Camacho, I.; Rosas-Murrieta, N.H.; Rojo-Dominguez, A.; Millan, L.; Reyes-Leyva, J.; Santos-Lopez, G.; Suarez-Rendueles, P. Biochemical characterization and structural prediction of a novel cytosolic leucyl aminopeptidase of the M17 family from Schizosaccharomyces pombe (2007), FEBS J., 274, 6228-6240.
[Hatta 2006] Hatta, T.; Kazama, K.; Miyoshi, T.; Umemiya, R.; Liao, M.; Inoue, N.; Xuan, X.; Tsuji, N.; Fujisaki, K. Identification and characterisation of a leucine aminopeptidase from the hard tick Haemaphysalis longicornis (2006), Int. J. Parasitol., 36, 1123-1132.
[Stack 2007] Stack, C.M.; Lowther, J.; Cunningham, E.; Donnelly, S.; Gardiner, D.L.; Trenholme, K.R.; Skinner-Adams, T.S.; Teuscher, F.; Grembecka, J.; Mucha, A.; Kafarski, P.; Lua, L.; Bell, A.; Dalton, J.P. Characterization of the Plasmodium falciparum M17 leucyl aminopeptidase. A protease involved in amino acid regulation with potential for antimalarial drug development (2007), J. Biol. Chem., 282, 2069-2080.
[Tholander 2007] Tholander, F.; Haeggstroem, J.Z. Assay for rapid analysis of the tri-peptidase activity of LTA4 hydrolase (2007), Proteins, 67, 1113-1118.
[Wu 2008] Wu, G.P.; Cao, M.J.; Chen, Y.; Liu, B.X.; Su, W.J. Leucine aminopeptidase from red sea bream (Pagrus major) skeletal muscle: purification, characterization, cellular location, and tissue distribution (2008), J. Agric. Food Chem., 56, 9653-9660.
[Song 2008] Song, S.M.; Park, J.H.; Kim, J.; Kim, S.I.; Hong, Y.C.; Kong, H.H.; Chung, D.I. Identification and characterization of Paragonimus westermani leucine aminopeptidase (2008), Parasitol. Int., 57, 334-341.
[Huang 2009] Huang, H.; Tanaka, H.; Hammock, B.D.; Morisseau, C. Novel and highly sensitive fluorescent assay for leucine aminopeptidases (2009), Anal. Biochem., 391, 11-16.
[Maric 2009] Maric, S.; Donnelly, S.M.; Robinson, M.W.; Skinner-Adams, T.; Trenholme, K.R.; Gardiner, D.L.; Dalton, J.P.; Stack, C.M.; Lowther, J. The M17 leucine aminopeptidase of the malaria parasite Plasmodium falciparum: importance of active site metal ions in the binding of substrates and inhibitors (2009), Biochemistry, 48, 5435-5439.
[Vujcic 2010] Vujcic, Z.; Loncar, N.; Dojnov, B.; Milovanovic, A.; Vujcic, M.; Bozic, N. Characterisation of leucyl aminopeptidase from Solanum tuberosum tuber (2010), Food Chem., 121, 418-423.
[Jia 2010] Jia, H.; Nishikawa, Y.; Luo, Y.; Yamagishi, J.; Sugimoto, C.; Xuan, X. Characterization of a leucine aminopeptidase from Toxoplasma gondii (2010), Mol. Biochem. Parasitol., 170, 1-6.
[Lee 2010] Lee, J.Y.; Song, S.M.; Seok, J.W.; Jha, B.K.; Han, E.T.; Song, H.O.; Yu, H.S.; Hong, Y.; Kong, H.H.; Chung, D.I. M17 leucine aminopeptidase of the human malaria parasite Plasmodium vivax (2010), Mol. Biochem. Parasitol., 170, 45-48.
[Jia 2009] Jia, H.; Terkawi, M.A.; Aboge, G.O.; Goo, Y.K.; Luo, Y.; Li, Y.; Yamagishi, J.; Nishikawa, Y.; Igarashi, I.; Sugimoto, C.; Fujisaki, K.; Xuan, X. Characterization of a leucine aminopeptidase of Babesia gibsoni (2009), Parasitology, 136, 945-952.
[Yoon 2011] Yoon, H.Y.; Shim, S.H.; Baek, L.J.; Hong, J.I. Small-molecule probe using dual signals to monitor leucine aminopeptidase activity (2011), Bioorg. Med. Chem. Lett., 21, 2403-2405.
[Matsushita-Morita 2011] Matsushita-Morita, M.; Tada, S.; Suzuki, S.; Hattori, R.; Marui, J.; Furukawa, I.; Yamagata, Y.; Amano, H.; Ishida, H.; Takeuchi, M.; Kashiwagi, Y.; Kusumoto, K. Overexpression and characterization of an extracellular leucine aminopeptidase from Aspergillus oryzae (2011), Curr. Microbiol., 62, 557-564.
[Ye 2011] Ye, X.; Ng, T. Purification and characterisation of a leucine aminopeptidase from Lactococcus lactis subsp. lactis cultured in skim milk (2011), Int. Dairy J., 21, 501-503.
[Kang 2011] Kang, J.; Ju, H.; Sohn, W.; Na, B. Molecular cloning and characterization of a M17 leucine aminopeptidase of Cryptosporidium parvum (2011), Parasitology, 138, 682-690.
[Chen 2011] Chen, S.; Cao, M.; Su, W.; Wu, G. Purification and characterization of a novel leucine aminopeptidase from the earthworm Eisenia foetida (2011), Process Biochem., 46, 1641-1648.
[Dura 2005] Dura, M.A.; Receveur-Brechot, V.; Andrieu, J.P.; Ebel, C.; Schoehn, G.; Roussel, A.; Franzetti, B. Characterization of a TET-like aminopeptidase complex from the hyperthermophilic archaeon Pyrococcus horikoshii (2005), Biochemistry, 44, 3477-3486.
[Carroll 2013] Carroll, R.K.; Veillard, F.; Gagne, D.T.; Lindenmuth, J.M.; Poreba, M.; Drag, M.; Potempa, J.; Shaw, L.N. The Staphylococcus aureus leucine aminopeptidase is localized to the bacterial cytosol and demonstrates a broad substrate range that extends beyond leucine (2013), Biol. Chem., 394, 791-803.
[Papakyriakou 2015] Papakyriakou, A.; Zervoudi, E.; Tsoukalidou, S.; Mauvais, F.X.; Sfyroera, G.; Mastellos, D.C.; van Endert, P.; Theodorakis, E.A.; Vourloumis, D.; Stratikos, E. 3,4-diaminobenzoic acid derivatives as inhibitors of the oxytocinase subfamily of m1 aminopeptidases with immune-regulating properties (2015), J. Med. Chem., 58, 1524-1543.
[Kang 2012] Kang, J.; Ju, H.; Ju, J.; Sohn, W.; Kim, T.; Bahk, Y.; Hong, S.; Na, B. Comparative biochemical and functional properties of two leucine aminopeptidases of Clonorchis sinensis (2012), Mol. Biochem. Parasitol., 182, 17-26.
[Jarocki 2015] Jarocki, V.M.; Santos, J.; Tacchi, J.L.; Raymond, B.B.; Deutscher, A.T.; Jenkins, C.; Padula, M.P.; Djordjevic, S.P. MHJ_0461 is a multifunctional leucine aminopeptidase on the surface of Mycoplasma hyopneumoniae (2015), Open biology, 5, 140175.
[Ratnayake 2003] Ratnayake, S.; Selvarkumar, P.; Hayashi, K. A putative proline iminopeptidase of Thermotoga maritima is a leucine aminopeptidase with lysine-p-nitroanilide hydrolyzing activity (2003), Enzyme Microb. Technol., 32, 414-421 .
[Huang 2015] Huang, W.Q.; Zhong, L.F.; Meng, Z.Z.; You, Z.J.; Li, J.Z.; Luo, X.C. The structure and enzyme characteristics of a recombinant leucine aminopeptidase rLap1 from Aspergillus sojae and its application in debittering (2015), Appl. Biochem. Biotechnol., 177, 190-206 .
[Nguyen Le Minh 2016] Nguyen Le Minh, P.; Nadal, M.; Charlier, D. The trigger enzyme PepA (aminopeptidase A) of Escherichia coli, a transcriptional repressor that generates positive supercoiling (2016), FEBS Lett., 590, 1816-1825 .
[Xi 2015] Xi, H.; Tian, Y.; Zhou, N.; Zhou, Z.; Shen, W. Characterization of an N-glycosylated Bacillus subtilis leucine aminopeptidase expressed in Pichia pastoris (2015), J. Basic Microbiol., 55, 236-246 .
[Maggioli 2018] Maggioli, G.; Rinaldi, G.; Giaudrone, I.; Berasain, P.; Tort, J.F.; Brindley, P.J.; Carmona, C. Expression, purification and characterization of two leucine aminopeptidases of the blood fluke, Schistosoma mansoni (2018), Mol. Biochem. Parasitol., 219, 17-23 .
[Timm 2017] Timm, J.; Valente, M.; Garcixada-Caballero, D.; Wilson, K.; Gonzalez-Pacanowska, D. Structural characterization of acidic M17 leucine aminopeptidases from the TriTryps and evaluation of their role in nutrient starvation in Trypanosoma brucei (2017), mSphere, 2, e00226-17 .
[Lee 2015] Lee, Y.R.; Na, B.K.; Moon, E.K.; Song, S.M.; Joo, S.Y.; Kong, H.H.; Goo, Y.K.; Chung, D.I.; Hong, Y. Essential role for an M17 leucine aminopeptidase in encystation of Acanthamoeba castellanii (2015), PLoS ONE, 10, e0129884 .
[Valencia 2014] Valencia, J.W.; de Sa, M.F.; Jimenez, A.V. Activity of leucine aminopeptidase of Telchin licus licus an important insect pest of sugarcane (2014), Protein Pept. Lett., 21, 535-541 .
[Shevchenko 2016] Shevchenko, K.; Dulov, S.; Andreeva, L.; Nagaev, I.; Shevchenko, V.; Radilov, A.; Myasoedov, N. Stability of His-Phe-Arg-Trp-Pro-Gly-Pro to leucine aminopeptidase, carboxypeptidase Y, and rat nasal mucus, blood, and plasma (2016), Russ. J. Bioorg. Chem., 42, 153-161 .